MNXR134064: beta-glucuronidase

Reaction: 2 H(+) (MNXM1) + 4-nitrophenol (MNXM526) + beta-D-glucuronate (MNXM728682) = p-Nitrophenyl-beta-D-glucuronide (MNXM739320) + H2O (WATER)
Mass and charge balanced.
EC numbers: 3.2.1.31 (beta-glucuronidase)

The same reaction in each source database:
- SABIO-RK 9858: H2O + p-Nitrophenyl-beta-D-glucuronide = p-Nitrophenol + beta-D-Glucopyranuronic acid
